Cathepsin K: A Versatile Potential Biomarker and Therapeutic Target for Various Cancers
Cathepsin K: A Versatile Potential Biomarker and Therapeutic Target for Various Cancers. Die Qian, et al. Curr Oncol. 2022 Aug;29(8):5963-5987. PMC9406569, F5

A partial mechanism of action of CTSK in lung cancer. Two pathways of CTSK expression are elucidated: first, transforming growth factor-β (TGF-β) acts as an efficient substrate for CTSK to activate the PI3K and Ras proteins. Second, CTSK is expressed by directly activating the mTOR signaling pathway, mainly the mTORC1 complex.

Automatic matches of the figure's words to Homo sapiens gene names (unchecked): CTSK, TSC2, TSC1, RHEB, MTOR
Automatic matches of the figure's words to Mus musculus gene names (unchecked): Ctsk, Tsc2, Tsc1, Rheb, Mtor, ras
